16alpha,17beta-Estriol 3-(beta-D-glucuronide) (cpd08147) in ModelSEED biochemistry

formula C24H31O9, charge -1, mass 463.0; SMILES C[C@]12CC[C@@H]3c4ccc(O[C@@H]5O[C@H](C(=O)[O-])[C@@H](O)[C@H](O)[C@H]5O)cc4CC[C@H]3[C@@H]1C[C@@H](O)[C@@H]2O; InChIKey UZKIAJMSMKLBQE-JRSYHJKYSA-M

Synonyms: (16alpha,17beta)-16,17-dihydroxyestra-1,3,5(10)-trien-3-yl beta-D-glucopyranosiduronate; 16alpha,17beta-estriol 3-O-(beta-D-glucuronate); 16alpha,17beta-estriol 3-O-(beta-D-glucuronide) (1-)

KEGG C11288; ChEBI 136649

Formed in:
- UDPglucuronate + Estriol => UDP + H+ + 16alpha,17beta-Estriol 3-(beta-D-glucuronide) (rxn53316)
Consumed in:
- 3-phosphoadenylylsulfate + 16alpha,17beta-Estriol 3-(beta-D-glucuronide) <=> Adenosine 3-5-bisphosphate + H+ + 16alpha,17beta-estriol 3-O-(3-sulfo-beta-D-glucuronate) (rxn56572)